cald1b (ZFIN:ZDB-GENE-090313-229)
GO-CAM causal activity model. Organism: Danio rerio.

Annotated activities:
- cald1b has actin binding [PMID 20591105]
- cald1b acts causally upstream of or within blood vessel endothelial cell migration [PMID 18980955]
- cald1b acts causally upstream of or within vasculogenesis [PMID 18980955]
- cald1b acts causally upstream of or within angiogenesis [PMID 18980955]
- cald1b acts causally upstream of or within heart morphogenesis [PMID 19000902]
- cald1b acts causally upstream of or within heart looping [PMID 19000902]
- cald1b has myosin heavy chain binding [PMID 20591105]